MNXR110081: 4-galactosyl-N-acetylglucosaminide 3-alpha-L-fucosyltransferase

Reaction: GDP + III3Fuc-nLc6Cer = nLc6Cer + GDP-L-fucose
Not balanced or not checked.
Compounds:
- GDP (MNXM1103287; keggG:G10620)
- III3Fuc-nLc6Cer (MNXM13334; keggG:G00076)
- nLc6Cer (MNXM4137; hmdb:HMDB0062507), C60H105N3O33, charge 0, SMILES CCCCCCCCCCCCCC=C[C@@H](O)[C@H](CO[C@@H]1O[C@H](CO)[C@@H](O[C@@H]2O[C@H](CO)[C@H](O)[C@H](O[C@@H]3O[C@H](CO)[C@@H](O[C@@H]4O[C@H](CO)[C@H](O)[C@H](O[C@@H]5O[C@H](CO)[C@@H](O[C@@H]6O[C@H](CO)[C@H](O)[C@H](O)[C@H]6O)[C@H](O)[C@H]5N=C(C)O)[C@H]4O)[C@H](O)[C@H]3N=C(C)O)[C@H]2O)[C@H](O)[C@H]1O)N=C(C)O
- GDP-L-fucose (MNXM731357; keggG:G10615)
EC numbers: 2.4.1.-; 2.4.1.152 (4-galactosyl-N-acetylglucosaminide 3-alpha-L-fucosyltransferase); 2.4.1.65 (3-galactosyl-N-acetylglucosaminide 4-alpha-L-fucosyltransferase)

The same reaction in each source database:
- KEGG R06230: GDP-L-fucose + nLc6Cer <=> GDP + III3Fuc-nLc6Cer
